# SKI family transcriptional corepressor 2
KEGG ortholog K28746
Symbol: SKOR2

Diseases
* Valence-Farazi cerebellar ataxia syndrome (H03016)

Functional classification
* KEGG Orthology (KO) > Not Included in Pathway or Brite > Unclassified: genetic information processing > Transcription

Genes in model organisms
* Homo sapiens (human): SKOR2
* Mus musculus (house mouse): Skor2
* Drosophila melanogaster (fruit fly): fuss
* Rattus norvegicus (rat): Skor2
* Danio rerio (zebrafish): skor2

References
* Arndt S et al. Cloning and functional characterization of a new Ski homolog, Fussel-18, specifically expressed in neuronal tissues. Lab Invest 85:1330-41 (2005) PMID:16200078
